Text mining of the figure suggests these Homo sapiens genes: NME1, NME3, PGM2, NUDT5, IMPDH2, PFAS, PAICS, CMPK1, AMPD3, ADK, PDE8B, PDE4D
Text mining of the figure suggests these Mus musculus genes: Nme1, Nme3, Pgm2, Nudt5, Prps1l3, Impdh2, Pfas, Paics, Cmpk1, Ampd3, Adk, Pde8b, Pde4d

Caption: Concerted age-dependent regulation of nucleotide metabolism in BAT. Metabolic network representing nucleotide metabolism and integrating age-dependent regulation observed in metabolomic, proteomic and mRNA expression data analyses. Dashed line-boxes depict different metabolic branches of nucleotide metabolism: purine metabolism, pyrimidine metabolism and pentose phosphate pathway. Each oval represents a metabolite and each box represents a gene/protein. As shown in the legend, color-coding is provided for metabolites, genes and proteins enriched (red) or depleted (blue) during BAT-aging. Metabolites whose concentration was not affected by aging in BAT are shown in grey. Color-coding of metabolites is based on the log2 fold change (log2FC) values calculated in comparison to the young, 2.5-months control group (Supplementary Table ). For each protein and gene, age-dependent regulation is represented by the same color-coding; genes whose mRNA was not changed during BAT-aging are depicted in white boxes. Proteomic changes are based on heavy/light ratios comparing young versus aged mice (Table ).
Paper: Identification of biomarkers of brown adipose tissue aging highlights the role of dysfunctional energy and nucleotide metabolism pathways. Carola Mancini, et al. Sci Rep. 2021;11:19928. PMC8497523, F7
Pathway figure: Identification of biomarkers of brown adipose tissue aging highlights the role of dysfunctional energy and nucleotide metabolism pathways
